(31R)-8-ethyl-71,71-dihydroxy-12-methylbacteriochlorophyllide c (cpd32887) in ModelSEED biochemistry

formula C34H35MgN4O6, charge -1, mass 618.971; SMILES CCC1=C(C(O)O)C2=Cc3c([C@@H](C)O)c(C)c4[n]3[Mg]35<-[N]2=C1C=c1c(C)c2c([n]13)=C(CC2=O)C1=[N]->5C(=C4C)[C@@H](C)[C@@H]1CCC(=O)[O-]

MetaCyc CPD-19769

Formed in:
- H2O + S-Adenosyl-L-methionine + (31R)-8-ethyl-71-12-methylbacteriochlorophyllide c <=> L-Methionine + H+ + 5'-Deoxyadenosine + (31R)-8-ethyl-71,71-dihydroxy-12-methylbacteriochlorophyllide c (rxn48325)
Consumed in:
- (31R)-8-ethyl-71,71-dihydroxy-12-methylbacteriochlorophyllide c <=> H2O + (31R)-8-ethyl-12-methylbacteriochlorophyllide e (rxn45800)